ACTN2 (actinin, alpha 2)
Signalling relations curated in SPIKE. Organism: Homo sapiens.

- Member of: Actinin (family)
- Interacts with: TTC8 (IP) [PMID 16713569]; PSMD14 (IP) [PMID 16713569]; LRP12 (Y2H) [PMID 17145710]; MYPN (IP) [PMID 16713569]; GNG12 (IP) [PMID 16713569]; RPL7 (IP) [PMID 16713569]; RPL5 (IP) [PMID 16713569]; ACTA2 (Y2H) [PMID 17145710]; CDC73 (Y2H) [PMID 18687124]; ESS2 (IP) [PMID 16713569]; ELP4 (IP) [PMID 16713569]; EIF3B (IP) [PMID 16713569]; DISC1 (IP) [PMID 16713569]; LDB3 (IP) [PMID 16713569]; FIGNL1 (IP) [PMID 16713569]; COIL (IP) [PMID 16713569]; ADAM12 (IP) [PMID 16713569]; PKN1 (IP) [PMID 16713569]; PSMB3 (IP) [PMID 16713569]; PSMA6 (IP) [PMID 16713569]; PSMB8 (IP) [PMID 16713569]; ANG (Y2H) [PMID 17145710]; UBE2I (IP) [PMID 16713569]; SUMO1 (IP) [PMID 16713569]; GDI2 (IP) [PMID 16713569]
- Interacts with: GNG7 (IP) [PMID 16713569]; BCKDHA (IP) [PMID 16713569]; PDIA3 (IP) [PMID 16713569]; GRIN2B (IP) [PMID 16713569]; GRB2 (IP) [PMID 16713569]; ACTN3 (IP) [PMID 16713569]; ADORA2A (IP) [PMID 12837758, 16713569]; MYOZ1 (IP) [PMID 10984498, 16713569]; PPP1R12A (IP) [PMID 16713569]; SSX2IP (IP) [PMID 16713569]; TUBA4A (Y2H) [PMID 17145710]; TTN (Y2H) [PMID 16902413, 17145710]; TRPC4 (IP) [PMID 16713569]; FOXA3 (IP) [PMID 16713569]; HNRNPH2 (IP) [PMID 16713569]; MYOZ2 (IP) [PMID 16713569]; KCNA5 (IP) [PMID 11389904, 16713569]; KCNA4 (IP) [PMID 11389904, 16713569]; SEC22B (IP) [PMID 16713569]; ATP6V1F (IP) [PMID 16713569]; ATXN2 (IP) [PMID 16713569]; PDLIM1 (IP) [PMID 16713569]; SELE (IP) [PMID 16713569]; SF3A1 (IP) [PMID 16713569]; DLG1 (IP) [PMID 16713569]
- Interacts with: DLG4 (IP) [PMID 16713569]; DYRK1A (IP) [PMID 16713569]; DTNB (IP) [PMID 16713569]; ULK2 (IP) [PMID 16713569]